Glycan: (Gal)4 (GalNAc)1 (GlcNAc)3
KEGG glycan G05145

Properties:
* Mass: 1479.4
* Composition: (Gal)4 (GalNAc)1 (GlcNAc)3

Cross-references:
* CCSD
* GlyTouCan: G79137TM
* JCGGDB: JCGG-STR011456
